L-ascorbate biosynthesis III (D-sorbitol pathway)

Organisms with evidence: Gluconobacter thailandicus, Gluconobacter oxydans
Source: MetaCyc

Identifier: PWY-5521
Synonyms: L-ascorbic acid biosynthesis III; vitamin C biosynthesis
Pathway class: Ascorbate Biosynthesis
Expected taxonomic range: Bacteria

Reaction steps:
1. D-sorbitol + an oxidized unknown electron carrier => keto-L-sorbose + a reduced unknown electron carrier (EC 1.1.99.21; D-SORBITOL-DEHYDROGENASE-RXN)
   enzyme: D-sorbitol dehydrogenase [Gluconobacter thailandicus], encoded by sldA (Q8KIL1) + sldB (Q8L1D5); cofactors: pyrroloquinoline quinone
2. keto-L-sorbose + an oxidized unknown electron carrier => L-sorbosone + a reduced unknown electron carrier (EC 1.1.99.32; RXN-8782)
   enzyme: L-sorbose dehydrogenase, gene not recorded (protein L-sorbose/L-sorbosone dehydrogenase 64.5 kD subunit + L-sorbose/L-sorbosone dehydrogenase 62.5 kD subunit)
   enzyme: L-sorbose dehydrogenase [Gluconobacter oxydans], encoded by BAA13144 (Q47944); cofactors: FAD; activated by Co2+ (allosteric), Fe3+ (allosteric); inhibited by quinine, Cu2+, iodoacetate; located in inner membrane (sensu Gram-negative Bacteria)
3. L-sorbosone => L-sorbosone 1,4-lactone (RXN-8780; spontaneous)
4. L-sorbosone 1,4-lactone + an oxidized unknown electron carrier => L-ascorbate + a reduced unknown electron carrier + H+ (RXN-8781)
   enzyme: L-sorbosone dehydrogenase, encoded by sndH (Q402A8); cofactors: heme c, pyrroloquinoline quinone; inhibited by iodoacetate, Cu2+; located in periplasm (sensu Gram-negative Bacteria)

Genes (4): sldA, sldB, BAA13144, sndH
